Regulon: MetJ regulon
Organism: Glaciecola sp. HTCC2999
Source: RegPrecise 3
Regulator type: Transcription factor
Regulation mode: repressor
Size: 10 genes in 6 operons
Method: comparative genomics reconstruction; positions are relative to the first gene's start codon
Biological process: Methionine metabolism; Methionine biosynthesis
Effector: S-adenosylmethionine
Regulator family: MetJ
Regulator locus tag: GHTCC_010100003244
Regulog: MetJ - Alteromonadales

Regulated operons:
- metF. Site: AGACGTCT-(0)-AAACGTCT at -46 (score 8.1). Genes: metF (GHTCC_010100003239): 5,10-methylenetetrahydrofolate reductase (EC 1.5.1.20).
- thrA-thrB-thrC. Sites: TGACATTT-(0)-AGACGTCT at -188 (score 6.7); AGACGTCT-(0)-ATACGGCA at -180 (score 6.3). Genes: thrA (GHTCC_010100002414): Aspartokinase (EC 2.7.2.4) / Homoserine dehydrogenase (EC 1.1.1.3); thrB (GHTCC_010100002419): Homoserine kinase (EC 2.7.1.39); thrC (GHTCC_010100002424): Threonine synthase (EC 4.2.3.1).
- metA-metH2-metH. Sites: AGACGTTT-(0)-AGACGTCT at -86 (score 7.8); AGACGTCT-(0)-AGACGTAT at -78 (score 7.5). Genes: metA (GHTCC_010100000045): Homoserine O-succinyltransferase (EC 2.3.1.46); metH2 (GHTCC_010100000040): 5-methyltetrahydrofolate--homocysteine methyltransferase (EC 2.1.1.13); metH (GHTCC_010100000035): 5-methyltetrahydrofolate--homocysteine methyltransferase (EC 2.1.1.13).
- metK. Sites: AGACGTAT-(0)-AGACGTCT at -123 (score 7.5); AGACGTCT-(0)-AGATGGTT at -115 (score 6.9). Genes: metK (GHTCC_010100002529): S-adenosylmethionine synthetase (EC 2.5.1.6).
- serA. Sites: AAGCATTT-(0)-AGACGTCT at -54 (score 6.1); AGACGTCT-(0)-AGATGTCT at -46 (score 8). Genes: serA (GHTCC_010100002789): D-3-phosphoglycerate dehydrogenase (EC 1.1.1.95).
- metJ. Site: AGACGTTT-(0)-AGACGTCT at -122 (score 7.8). Genes: metJ (GHTCC_010100003244): S-adenosylmethionine-responsive transcriptional repressor MetJ.
